Ubiquitin E3 ligase (Vhl, Tceb1, Tceb2, Cul5, Rbx1)
Organism: Rattus norvegicus
Source: CORUM 5.0

Subunits:
- Cul5
- Elob
- Eloc
- Rbx1
- Vhl